Pathway figure: Detail description of both canonical and noncanonical TGFB signaling and interaction of natural compounds in the regulation of this signaling cascade at various levels
Paper: MicroRNAs and Natural Compounds Mediated Regulation of TGF Signaling in Prostate Cancer. Zeeshan Javed, et al. Front Pharmacol. 2020;11:613464. PMC7873640, FIGURE 1
Candidate Homo sapiens genes, from OCR of the figure and alias matching: GRB2, SMAD2, MTOR, TF

Caption: A detail description of both canonical and noncanonical TGF-β signaling and interaction of natural compounds in the regulation of this signaling cascade at various levels. Natural compounds such as the resveratrol modulate TGF-β pathway by inhibiting the receptor activity such as the attachment of TGF-β to TGF-βRII and thus prevent the downstream activation of Smads. Curcumin and Nobilitin both modulate Smad2/3/4 and prevent the activation of TGF-β pathway signaling genes such as the TWIST1, SNAIL, and SLUG. Caricoside E blocks the formation of Smad complex and their translocation to the nucleus. Arctigenin inhibits the TGF-β–mediated activation of ERK and thus triggers apoptosis. Baicalin has also been reported that inhibit TGF-βRII expression and thus downstream signaling of TGF-β pathway.
